UBR4 and KCMF1 ubiquitinate arginylated proteins in response to oxidative stress, leading to degradation of ubiquitinated proteins in autophagosomes (Human)
Organism: Homo sapiens
Type: Gene Ontology causal activity model

Steps, upstream to downstream:
1. arginyl-tRNA--protein transferase activity, enabled by ATE1 [direct assay: PMID 34893540]
   occurs in: cytoplasm [PMID 9858543]
   part of: ubiquitin-dependent protein catabolic process (part of response to oxidative stress) [PMID 34893540]
   provides input for step 2 (KCMF1 ubiquitin protein ligase activity) [direct assay: PMID 34893540]
2. ubiquitin protein ligase activity, enabled by KCMF1 [direct assay: PMID 34893540]
   occurs in: cytoplasm [PMID 38297121]
   part of: protein K63-linked ubiquitination (part of ubiquitin-dependent protein catabolic process (part of response to oxidative stress)) [PMID 34893540]
   provides input for step 3 (UBR4 ubiquitin-ubiquitin ligase activity) [direct assay: PMID 34893540]
3. ubiquitin-ubiquitin ligase activity, enabled by UBR4 [direct assay: PMID 40328314]
   occurs in: cytoplasm [PMID 38297121]
   part of: protein K27-linked ubiquitination (part of ubiquitin-dependent protein catabolic process (part of response to oxidative stress)) [PMID 34893540]
   provides input for step 4 (SQSTM1 protein-macromolecule adaptor activity) [direct assay: PMID 34893540]
4. protein-macromolecule adaptor activity, enabled by SQSTM1 [direct assay: PMID 34893540]
   occurs in: autophagosome [PMID 22948227]
   part of: protein targeting to vacuole involved in autophagy [PMID 34893540]

Gene products: ATE1, KCMF1, SQSTM1, UBR4